GAPDH: pathway-derived functional interactions
Reactome functional interaction network. Organism: Homo sapiens.

GAPDH is acted on by [expression control] EP300, FOSL2, HIF1A, JUN.
GAPDH is functionally linked, without direction, to [same complex, shared input] HTT.